A KEGG ortholog group

Pathways:
Hippo signaling pathway (map04390)
Hippo signaling pathway - fly (map04391)

Diseases:
Yuksel-Vogel-Bauer syndrome (H02710)

This ortholog is discs large protein 5.
KEGG ortholog K24050
Symbol: DLG5

Genes in model organisms:
Homo sapiens (human): DLG5
Mus musculus (house mouse): Dlg5
Drosophila melanogaster (fruit fly): Dlg5
Rattus norvegicus (rat): Dlg5
Danio rerio (zebrafish): dlg5b.1, dlg5a

References:
Nakamura H et al. Identification of a novel human homolog of the Drosophila dlg, P-dlg, specifically expressed in the gland tissues and interacting with p55. FEBS Lett 433:63-7 (1998) PMID:9738934
